MNXR111378: R07793

Reaction: 4-chlorocatechol + NH4(+) = 4-chloroaniline + O2
Not balanced or not checked.
Compounds:
- 4-chlorocatechol (MNXM2332; chebi:27772), C6H5ClO2, charge 0, SMILES OC1=C(O)C=C(Cl)C=C1
- NH4(+) (MNXM729302; chebi:28938), H4N, charge 1, SMILES [H][N+]([H])([H])[H]
- 4-chloroaniline (MNXM6873; chebi:20331), C6H6ClN, charge 0, SMILES NC1=CC=C(Cl)C=C1
- O2 (MNXM735438; chebi:15379), O2, charge 0, SMILES O=O
EC numbers: 1.14.-.-

The same reaction in each source database:
- KEGG R07793: 4-Chloroaniline + Oxygen + 2 H+ <=> 4-Chlorocatechol + Ammonia
- ModelSEED rxn07600 (R07793): O2 + 3 H+ + 4-Chloroaniline = NH3 + 4-Chlorocatechol
